4-(2-butyl-6,7-dichlor-2-cyclopentyl-indan-1-one-5-yl)oxybutyric acid
Homo sapiens, Comparative Toxicogenomics Database, MeSH C443139

Effects on cell and tissue processes:
- 4-(2-butyl-6,7-dichlor-2-cyclopentyl-indan-1-one-5-yl)oxybutyric acid affects regulation of voltage-gated chloride channel activity, in HEK293 Cells (PMID 33512997)
- [4-(2-butyl-6,7-dichlor-2-cyclopentyl-indan-1-one-5-yl)oxybutyric acid affects regulation of voltage-gated chloride channel activity] which results in decreased export of Chlorides, in HEK293 Cells (PMID 33512997)
- [4-(2-butyl-6,7-dichlor-2-cyclopentyl-indan-1-one-5-yl)oxybutyric acid affects regulation of voltage-gated chloride channel activity] which results in decreased voltage-gated channel activity, in HEK293 Cells (PMID 33512997)
- 4-(2-butyl-6,7-dichlor-2-cyclopentyl-indan-1-one-5-yl)oxybutyric acid inhibits the reaction [[azaspiracid affects regulation of voltage-gated chloride channel activity] which results in increased export of Chlorides], in HEK293 Cells (PMID 33512997)
- 4-(2-butyl-6,7-dichlor-2-cyclopentyl-indan-1-one-5-yl)oxybutyric acid inhibits the reaction [[azaspiracid affects regulation of voltage-gated chloride channel activity] which results in increased voltage-gated channel activity], in HEK293 Cells (PMID 33512997)
